Reaction: H(+) + CoA + 13E-tetranor-16-carboxy-LTE4 = 13E-tetranor-16-oxo-16-CoA-LTE4 + H2O
Mass and charge balanced.
Compounds:
- H(+) (MNXM1; mnx:PROTON), H, charge 1, SMILES [H+]
- CoA (MNXM727276; chebi:57287), C21H32N7O16P3S, charge -4, SMILES CC(C)(COP(=O)([O-])OP(=O)([O-])OC[C@H]1O[C@@H](N2C=NC3=C2N=CN=C3N)[C@H](O)[C@@H]1OP(=O)([O-])[O-])[C@@H](O)C(=O)NCCC(=O)NCCS
- 13E-tetranor-16-carboxy-LTE4 (MNXM739708; biggM:CE6229), C19H25NO7S, charge -2, SMILES [NH3+][C@H](CS[C@H](/C=C/C=C/C=C\C=C\CC(=O)[O-])[C@@H](O)CCCC(=O)[O-])C(=O)[O-]
- 13E-tetranor-16-oxo-16-CoA-LTE4 (MNXM734286; biggM:CE6228), C40H56N8O22P3S2, charge -5, SMILES CC(C)(COP(=O)([O-])OP(=O)([O-])OC[C@H]1O[C@@H](N2C=NC3=C(N)N=CN=C32)[C@@H](O)[C@H]1OP(=O)([O-])[O-])C(O)C(=O)NCCC(=O)NCCSC(=O)CC=C/C=C\C=C\C=C[C@@H](SC[C@@H]([NH3+])C(=O)[O-])[C@@H](O)CCCC(=O)[O-]
- H2O (WATER; mnx:WATER), H2O, charge 0, SMILES [H]O[H]

The same reaction in each source database:
- BiGG: Coenzyme A + H+ + 13E-tetranor-16-carboxy-LTE4 = H2O H2O + 13E-tetranor-16-oxo-16-CoA-LTE4

Names: RE3586

Source identifiers: BiGG RE3586X
MetaNetX MNXR143355
